A drug

Properties
- Formula: C11H15NO4
- Exact mass: 225.1001
- Mol weight: 225.24

Efficacy
- Antiparkinsonian

Pathways of the targets
- Neuroactive ligand-receptor interaction (hsa04080)
- Dopaminergic synapse (hsa04728)

The drug described above: Etilevodopa (USAN/INN)
KEGG drug D04097

Classification
- Target-based classification of drugs > G Protein-coupled receptors > Rhodopsin family > Dopamine > DRD

Cross-references
- CAS: 37178-37-3
- PubChem: 47206050
- LigandBox: D04097
- J-GLOBAL: J503.379I
